ZNF846: pathway-derived functional interactions
Reactome functional interaction network. Organism: Homo sapiens.

- ZNF846 is acted on by [expression control] GABPA.